Diphtamide biosynthesis in Yarrowia lipolytica CLIB122
Subsystem of OptFlux repository model iYali4, a genome-scale metabolic model of Yarrowia lipolytica CLIB122. It holds 1 reaction and 1 gene.

1. diphthine synthase, EC 2.1.1.98
   S-adenosyl-L-methionine_C15H22N6O5S + 2-(3-amino-3-carboxypropyl)-L-histidine_C10H16N4O4 -> H+_p+1 + S-adenosyl-L-homocysteine_C14H20N6O5S + 2-[3-carboxy-3-(methylammonio)propyl]-L-histidine_C11H18N4O4  (cytoplasm)
   Genes: YALI0F17138g